Organism: Homo sapiens
EC: 4.2.1.134
Specific function: Responsible for the dehydration step in very long-chain fatty acid (VLCFA) synthesis.

Reactions
A very-long-chain (3R)-3-hydroxyacyl-[acyl-carrier protein] = a very-long-chain trans-2,3-dehydroacyl-[acyl-carrier protein] + Water (experimental data)

Associated metabolites
Water

Pathways
Biosynthesis of unsaturated fatty acids (map01040); Fatty acid elongation (map00062)

Gene Ontology
Biological process: fatty acid biosynthetic process
Cellular component: integral to membrane; endoplasmic reticulum membrane
Molecular function: lyase activity

Protein: Very-long-chain (3R)-3-hydroxyacyl-[acyl-carrier protein] dehydratase 2 (gene PTPLB, UniProt Q6Y1H2, HMDBP11774, locus 3q21.1); also called 3-hydroxyacyl-CoA dehydratase 2, Protein-tyrosine phosphatase-like member B, HACD2